Tnr, tenascin R (Mus musculus)

Lipid-related gene in the LIPID MAPS Proteome Database (LMP002276). Gene ID 21960. UniProt Q8BYI9.

Synonyms: J1-tenascin; TN-R; janusin; restrictin
Map Location: 1 E2 1
Function: Neural extracellular matrix (ECM) protein involved in interactions with different cells and matrix components. Theses interactions can influence cellular behavior by either evoking a stable adhesion and differentiation, or repulsion and inhibition of neurite growth. Binding to cell surface gangliosides inhibits RGD-dependent integrin-mediated cell adhesion and results in an inhibition of PTK2/FAK1 (FAK) phosphorylation and cell detachment. Binding to membrane surface sulfatides results in a oligodendrocyte adhesion and differentiation. Interaction with CNTN1 induces a repulsion of neurons and an inhibition of neurite outgrowth. Interacts with SCN2B may play a crucial role in clustering and regulation of activity of sodium channels at nodes of Ranvier. TNR-linked chondroitin sulfate glycosaminoglycans are involved in the interaction with FN1 and mediates inhibition of cell adhesion and neurite outgrowth. The highly regulated addition of sulfated carbohydrate structure may modulate the adhesive properties of TNR over the course of development and during synapse maintenance (By similarity). {ECO:0000250}.
Ptm: Contains N-linked oligosaccharides with a sulfated carbohydrate structures (By similarity). Contains N-linked oligosaccharides, O-linked sialylated structures and O-linked chondroitin sulfate glycosaminoglycans. {ECO:0000250, ECO:0000269 PubMed:10406848, ECO:0000269 PubMed:10773191}.
Similarity: Belongs to the tenascin family. {ECO:0000305}.
Similarity: Contains 1 fibrinogen C-terminal domain. {ECO:0000255 PROSITE-ProRule:PRU00739}.
Similarity: Contains 5 EGF-like domains. {ECO:0000305}.
Similarity: Contains 9 fibronectin type-III domains. {ECO:0000255 PROSITE-ProRule:PRU00316}.
Subcellular Location: Secreted, extracellular space, extracellular matrix.
Subunit: Interacts with BCAN and ACAN in a calcium-dependent manner. Interacts with SCN2B, PTPRZ1, and CSPG3 (By similarity). Forms oligomers. Isoforms 1 and 2 form respectively trimeric (tribrachion) and dimeric kink-armed rodlike structures, which are linked by disulfide bridges. Interacts with CNTN1, TNC and FN1. {ECO:0000250, ECO:0000269 PubMed:10773191, ECO:0000269 PubMed:7678967}.
Tissue Specificity: Brain-specific. {ECO:0000269 PubMed:2477380}.
KEGG pathways: ECM-receptor interaction; MicroRNAs in cancer; PI3K-Akt signaling pathway
GO function: sphingolipid binding (TAS)
GO process: associative learning (IMP); extracellular matrix organization (IMP); locomotory exploration behavior (IMP); long-term synaptic potentiation (IMP); negative regulation of axon extension (IDA); negative regulation of axon extension involved in regeneration (IMP); negative regulation of cell-cell adhesion (IDA); negative regulation of neuron projection development (IDA); negative regulation of synaptic transmission (IMP); neuromuscular process controlling balance (IMP); neuron cell-cell adhesion (IMP); positive regulation of synaptic transmission, glutamatergic (IMP); positive regulation of transmission of nerve impulse (IMP); regulation of synaptic transmission (IMP); synapse organization (IMP); telencephalon cell migration (IMP)
GO component: cell surface (IDA); cytoplasm (IEA); membrane raft (IDA); nucleus (IEA); perineuronal net (IDA); proteinaceous extracellular matrix (IDA)
Domains: EGF-like domain, extracellular; EGF-like, conserved site; Epidermal growth factor-like domain; Fibrinogen, alpha/beta/gamma chain, C-terminal globular domain; Fibrinogen, alpha/beta/gamma chain, C-terminal globular, subdomain 1; Fibrinogen, alpha/beta/gamma chain, C-terminal globular, subdomain 2; Fibronectin type III; Immunoglobulin-like fold